Increased reactive oxygen and nitrogen species (RONS) leading to increased risk of breast cancer (part 2 of 2)

The response to TGF-β likely involves an increase in senescence in fibroblasts. IR-induced senescence releases a suite of signaling molecules including pro-inflammatory IL6 and proteases (MMPs) (Tsai, Chuang et al. 2005; Liakou, Mavrogonatou et al. 2016; Perrott, Wiley et al. 2017). The signaling molecules released by IR-senescent fibroblasts promote the disorganized tissue structure of mammary epithelial cells and the growth, EMT, and invasion of breast cancer epithelial cells or mutant epithelial cells (Tsai, Chuang et al. 2005; Liakou, Mavrogonatou et al. 2016; Perrott, Wiley et al. 2017) and 3D mammary tumor models (Sourisseau, Harrington et al. 2011). The induction of senescence in fibroblasts by IR requires TGF-β (Liakou, Mavrogonatou et al. 2016), and the release of the pro-invasive signaling molecules involves an IL-1 dependent activation of NF-kB (Perrott, Wiley et al. 2017). Senescence following IR also selects for a post-senescent variant of epithelial cell that is more conducive to tumorigenesis (Mukhopadhyay, Costes et al. 2010).
Il6 may play an important function in the carcinogenic response to IR. IL6 is expressed in mouse mammary gland after IR (Bouchard, Bouvette et al. 2013). IL6 is produced by IR-senescent fibroblasts, but may also be expressed by epithelial cells after IR since primary human mammospheres and pre-malignant mammary epithelial cell lines respond to IL6 with increased IL6 expression (Sansone, Storci et al. 2007; Iliopoulos, Hirsch et al. 2009). IL6 promotes the mobility and tumorigenesis of normal and breast cancer epithelial cells (Sansone, Storci et al. 2007; Sasser, Sullivan et al. 2007; Studebaker, Storci et al. 2008; Iliopoulos, Hirsch et al. 2009; Iliopoulos, Jaeger et al. 2010). This activity depends on transcription factor NOTCH3, which supports the renewal of stem-like cell populations (Sansone, Storci et al. 2007), and NOTCH has been implicated in multiple other studies in the proliferative response to IR in mammary epithelia (Nguyen, Oketch-Rabah et al. 2011; Marusyk, Tabassum et al. 2014; Tang, Fernandez-Garcia et al. 2014). The NF-kB/IL6/STAT3 signaling pathway generates cancer stem cells in multiple types of breast cancer cells (Iliopoulos, Hirsch et al. 2009; Iliopoulos, Jaeger et al. 2010; Iliopoulos, Hirsch et al. 2011) and is also implicated in colon and other cancers (Iliopoulos, Jaeger et al. 2010). The inflammation related transcription factor NF-kB also contributes to mammary tumorigenesis and metastasis in PyVt mice, in which mammary tumors are induced by expression of an MMTV-driven oncogene (Connelly, Barham et al. 2011). Interestingly, breast cancer fibroblasts and fibroblasts from common sites of breast cancer metastasis (bone, lung) express IL6. IL6 is required for the growth and tumor promoting effects of these fibroblasts on ER-positive cancer cells in vitro and in vivo. ER-negative breast epithelial cells release autocrine IL6 and may therefore be less dependent on IL6 from fibroblasts, although IL6 also transforms these cells (Sasser, Sullivan et al. 2007; Studebaker, Storci et al. 2008; Iliopoulos, Hirsch et al. 2009).
Inflammation is suspected to play a role in the indirect effects of radiation, in which cells not directly targeted by radiation exhibit effects including DNA damage and RONS (Lorimore and Wright 2003; Mukherjee, Coates et al. 2014; Sprung, Ivashkevich et al. 2015). In addition to the IR-induced release of inflammatory signals that are diffusible and can trigger systemic immune responses, inflammatory factors COX2 and TGF-β are produced in bystander cells that are not directly irradiated but are exposed to irradiated cells or media (Zhou, Ivanov et al. 2005; Zhou, Ivanov et al. 2008; Chai, Calaf et al. 2013; Chai, Lam et al. 2013; Wang, Wu et al. 2015).
Inflammatory factors TGF-β, TNF-a, COX2, and NO are implicated in the RONS (Shao, Folkard et al. 2008; Zhou, Ivanov et al. 2008; Wang, Wu et al. 2015), DNA damage (Dickey, Baird et al. 2009; Han, Chen et al. 2010; Dickey, Baird et al. 2012; Chai, Calaf et al. 2013; Chai, Lam et al. 2013; Wang, Wu et al. 2015) and mutations (Zhou, Ivanov et al. 2005; Zhou, Ivanov et al. 2008) observed in bystander cells and in the appearance of genomic instability (Moore, Marsden et al. 2005; Natarajan, Gibbons et al. 2007; Lorimore, Chrystal et al. 2008; Lorimore, Mukherjee et al. 2011) after IR. Further evidence for inflammation in indirect effects of IR come from tumors arising from mammary epithelial cells transplanted into IR exposed cleared fat pads: inflammation-related genes and pathways are upregulated or enriched in the gene expression patters of these indirectly IR-induced tumors (Nguyen, Oketch-Rabah et al. 2011; Nguyen, Fredlund et al. 2013; Illa-Bochaca, Ouyang et al. 2014).
Evidence in mammary gland
Many of the studies above that link inflammatory signals with increased oxidative activity, senescence, EMT, bystander effects, genomic instability, and tumorigenesis, and metastasis use mammary tissue. Since inflammation-related signals are reported after IR in mammary gland (Barcellos-Hoff, Derynck et al. 1994; Dickey, Baird et al. 2009; Datta, Hyduke et al. 2012; Snijders, Marchetti et al. 2012; Bouchard, Bouvette et al. 2013; Wang, Wu et al. 2015) inflammation likely contributes to many of the effects of IR in this tissue.
Uncertainties or inconsistencies
The effects of inflammation can be both pro and anti-tumorigenic. For example, in addition to TGF-β’s role in EMT, in mammary epithelial cells TGF-β is essential to apoptosis of DNA damaged cells including damage following ionizing radiation (Ewan, Henshall-Powell et al. 2002), thus limiting genomic instability (Maxwell, Fleisch et al. 2008). Inflammatory factors TNF-a and COX2 play a similar role in bone marrow of C57BL/6 mice (Lorimore, Rastogi et al. 2013). By eliminating cells with severe DNA damage and curtailing genomic instability, apoptosis (and therefore TGF-β or TNF-a) limits the appearance of major (possibly carcinogenic) mutations following ionizing radiation. However, apoptosis (and thus TGF-β or TNF-a) can indirectly promote tumorigenesis through compensatory proliferation (Loree, Koturbash et al. 2006; Fogarty and Bergmann 2017).
Genetic background also influences the interaction between inflammation and tumorigenesis. Polymorphisms in inflammatory genes influence susceptibility to intestinal cancer following IR (Elahi, Suraweera et al. 2009). In the SPRET outbred mouse higher baseline TGF-β during development decreases tumor incidence following lower doses of IR (0.1 Gy), possibly by reducing ductal branching and susceptibility (Zhang, Lo et al. 2015). Conversely, the BALB/c mouse susceptible to mammary tumors after IR has a lower baseline TGF-β (and a polymorphism in a DNA damage repair-related gene). Early (4 hours) after low dose (0.075 Gy) IR BALB/c mice have suppressed immune pathways and macrophage response but increased IL6, COX2, and TGF-β pathway activation in mammary gland compared to the tumor-resistant C57BL/6 mouse (Snijders, Marchetti et al. 2012; Bouchard, Bouvette et al. 2013). By 1 week after IR, the BALB/c mice show TGF-β -dependent inflammation in the mammary gland, and by 1 month after IR, their mammary glands show proliferation (Nguyen, Martinez-Ruiz et al. 2011; Snijders, Marchetti et al. 2012), suggesting that TGF-β is associated with inflammation, proliferation, and mammary tumorigenesis in these mice. Consistent with this pattern, BALB/c mice that are heterozygous for TGF-β are more resistant to mammary tumorigenesis following IR (Nguyen, Oketch-Rabah et al. 2011). However, the BALB/c mouse also has a polymorphism in a DNA repair gene associated with IR-induced genomic instability (Yu, Okayasu et al. 2001), making it difficult to distinguish potentially overlapping mechanisms.
While inflammatory signals are associated with bystander effects including DNA damage, genomic instability, and mutation, these effects vary between organs in vivo (Chai, Calaf et al. 2013; Chai, Lam et al. 2013), by genotype (Coates, Rundle et al. 2008; Lorimore, Chrystal et al. 2008; Lorimore, Mukherjee et al. 2011), and by cell type (Chai, Calaf et al. 2013). Further research will be required to identify all the underlying factors determining differences in bystander effects, but one variable is the appearance of a protective apoptotic response to cytokines under some conditions (Lorimore, Mukherjee et al. 2011; Lorimore, Rastogi et al. 2013).
One major piece of conflicting evidence comes from a direct test of the essentiality of inflammation to IR-induced carcinogenesis. In a mouse model of lymphoma, a mutation preventing the PIDD/NEMO dependent activation of NF-kB blocks early IR-induced activation of NF-kB (4-24 h) and production of TNF-a (5-48 h) but not lymphoma, suggesting that activation of these inflammatory factors is not essential in this time period (Bock, Krumschnabel et al. 2013). However, this study examined only day one post-IR time points for NF-kB activity, and did not block production of IL6. Later activation of NF-kB or activation of other inflammation-related factors including IL6 and TGF-β could therefore potentially have contributed to lymphoma.

Weight of evidence:
Support for biological plausibility of KERs
| Defining question | High (Strong) | Moderate | Low (Weak)
| a. Is there a mechanistic relationship between KEup and KEdown consistent with established biological knowledge? | Extensive understanding of the KER based on extensive previous documentation and broad acceptance | KER is plausible based on analogy to accepted biological relationships, but scientific understanding is incomplete | Empirical support for association between KEs, but the structural or functional relationship between them is not understood.
MIE1 => MIE2 Increase in RONS leads to increase in DNA damage | High. Reactive oxygen and nitrogen species from oxygen and respiratory activity are generally acknowledged to damage DNA under a range of cellular conditions.
MIE2 => KE1 DNA damage leads to mutations | High. DNA damage in the form of nucleotide damage, single strand and double strand breaks, and complex damage can generate mutations, particularly when a damaged cell undergoes replication.
KE1 => KE2 Mutations can promote proliferation | High. Multiple mechanisms limit the proliferation of cells in normal biological systems. Mutations in many of the genes controlling these mechanisms promote proliferation.
KE2 => KE1 Proliferation leads to mutation | High. Proliferation is generally acknowledged to increase mutations through incorporating or amplifying the impact of unrepaired DNA damage as mutations.
KE2 => AO Proliferation promotes breast cancer and invasion | High. It is generally accepted that proliferation contributes to cancer. Proliferation increases the number of cells with mutations, which can further promote proliferation and/or changes to the local microenvironment.
MIE1 => KE3 Increase in RONS leads to inflammation | Moderate. Damage from RONS can activate some inflammatory and anti-inflammatory pathways (TLR, TGF-β), and RONS are an essential part of the primary signaling pathways of multiple inflammatory and anti-inflammatory pathways (TLR4, TNF-a, TGF-β, NFkB).
KE3 => MIE1 Inflammation leads to an increase in RONS | High. Inflammation is commonly understood to generate RONS via inflammatory signaling and activated immune cells.
KE3 => KE2 Inflammation leads to proliferation | High. Inflammation is generally understood to lead to proliferation during recovery from inflammation.
KE3 => AO Inflammation promotes breast cancer and invasion | Moderate. Tissue environment is known to be a major factor in carcinogenesis, and inflammatory processes are implicated in the development and invasiveness of breast and other cancers.
Empirical support for KERs
| Defining questions | High (Strong) | Moderate | Low (Weak)
Empirical support for KERs | Does empirical evidence support that a change in KEup leads to an appropriate change in KEdown? Does KEup occur at lower doses and earlier time points than KE down and is the incidence of KEup > than that for KEdown? Inconsistencies? | Multiple studies showing dependent change in both events following exposure to a wide range of specific stressors. No or few critical data gaps or conflicting data. | Demonstrated dependent change in both events following exposure to a small number of stressors. Some inconsistencies with expected pattern that can be explained by various factors. | Limited or no studies reporting dependent change in both events following exposure to a specific stressor; and/or significant inconsistencies in empirical support across taxa and species that don’t align with hypothesized AOP
MIE1 => MIE2 Increase in RONS leads to increase in DNA damage | High. Multiple studies show an increase in DNA damage with RONS treatment as well as dependent changes in both RONS and DNA damage in response to stressors. DNA damage increases with RONS dose, and temporal concordance between RONS and DNA damage events following ionizing radiation is consistent with a causative relationship, although few studies examine multiple doses and time points. A small number of studies do not find double strand breaks at physiological doses, or report an increase in one key event but not the other.
MIE2 => KE1 DNA damage leads to mutations | High. It is generally accepted that DNA damage leads to mutations. Empirical support comes in part from the observation that agents which increase DNA damage also cause mutations, that DNA damage precedes the appearance of mutations, and that interventions to reduce DNA damage also reduce mutations. None of the identified studies measure both outcomes over the same range of time points. This constitutes a readily addressable data gap.
KE1 => KE2 Mutations can promote proliferation | Moderate. Mutations that promote proliferation are frequently found in cancers, and both mutation and proliferation occur in response to tumorigenic stressors like ionizing radiation. Although not measured together after stressors, mutations appear over the same time frame or prior to the appearance of proliferation. Multiple uncertainties and conflicting evidence weaken this key event relationship. The two key events differ in their dose response- mutation but not proliferation increases with ionizing radiation dose. Furthermore, a single mutation is not necessarily sufficient to increase proliferation- proliferation typically requires multiple mutations or a change in the surrounding environment. In mammary tissue, stromal state strongly influences the proliferative nature of epithelial cells – even epithelial cells with mutated tumor suppressors may be unable to form tumors in the absence of stromal changes.
KE2 => KE1 Proliferation leads to mutation | High. We did not evaluate the empirical support for this KER in response to IR. However proliferation or mitosis is required for some types of DNA damage to be made permanent and heritable, and further DNA damage including mutation promoting double strand breaks can occur when cells divide before DNA repair is complete.
KE2 => AO Proliferation promotes breast cancer and invasion | High. Carcinogenic agents increase proliferation and hyperplasia as well as tumors. Proliferation and hyperplasia appear prior to or at the same time as tumors, grow into carcinomas, and form mammary tumors more effectively than non-proliferating tissue. Disruption of proliferation is associated with decreased tumor growth, and tumor resistant rats do not show proliferation. However, the discrepancy between the non-linear proliferative and linear mammary tumor response to carcinogen dose coupled with evidence of independent occurrences of proliferation and tumorigenesis suggests that while proliferation and hyperplasia likely promote carcinogenesis, additional factors also contribute to carcinogenesis.
MIE1 => KE3 Increase in RONS leads to inflammation | Moderate. Both RONS and inflammation increase in response to agents that increase either RONS or inflammation. Multiple studies show dose-dependent changes in both RONS and inflammation in response to stressors including ionizing radiation and antioxidants. RONS have been measured at the same or earlier time points as inflammatory markers, but additional studies are needed to characterize the inflammatory response at the earliest time points to support causation. Uncertainties come from the positive feedback from inflammation to RONS potentially interfering with attempts to establish causality, and from the large number of inflammation related factors with differing responses to stressors and experimental variation.
KE3 => MIE1 Inflammation leads to an increase in RONS | High. Signals arising from inflammation can be both pro- and anti-inflammatory, and both can have effects on RONS and downstream key events. Multiple inflammation-related factors increase RONS or oxidative damage, and ionizing radiation increases both inflammation-related signaling and RONS or oxidative damage over the same time points. Interventions to reduce inflammation also reduce RONS. The dose-dependence of the response to stressors is generally consistent between the two key events, although this is based on a small number of studies with some conflicting evidence.
KE3 => KE2 Inflammation leads to proliferation | High. We did not evaluate the empirical support for this KER in response to IR. However, inflammation is generally understood to promote proliferation and survival
KE3 => AO Inflammation promotes breast cancer and invasion | Moderate. Interventions to increase inflammatory factors increase the carcinogenic potential of targeted and non-targeted cells. Inflammation is documented at earlier time points than tumorigenesis or invasion- within minutes or hours compared to days to months for carcinogenesis, consistent with an inflammatory mechanism of tumorigenesis and invasion. Inhibition of cytokines, inflammatory signaling pathways, and downstream effectors of inflammation activity prevent transformation, tumorigenesis, and invasion following IR or stimulation of inflammatory pathways. However, the key event and the adverse outcome differ in their dose-response to ionizing radiation: inflammation always does not increase linearly with dose, while breast cancer and invasion does. Uncertainty arises from the multifunctional nature of inflammation-related pathways which may be pro- or anti-inflammatory and pro- or anti-carcinogenic based on context. Both pro- and anti-inflammatory factors may contribute to carcinogenesis- further research will be required to identify the context of each.

Potential applications:
Because of the long latency of mammary tumors, the two-year rodent carcinogenicity bioassay is the primary assay for the adverse outcome of breast cancer. The assay is included in the OECD Test No. 451 and 453 for carcinogenicity and combined toxicity and carcinogenicity. Mammary tumors are also reported in short term, sub-chronic, and chronic toxicity tests, but these tests are less sensitive due to their shorter duration.
This AOP is relevant to guideline tests addressing DNA damage and mutation. MIE2: Increase in DNA damage is relevant to OECD Test Nos. 473, 475, 483, 487, and 489, which detect DNA damage in the form of single and double strand breaks, chromosomal damage and micronuclei, as well as some forms of nucleotide damage. KE1: Increase in mutation is relevant to OECD Test Nos. 471, 476, 488, and 490 for in vitro and in vivo mutations. To our knowledge no guideline tests address increases in RONS, proliferation, or inflammation, although some in vitro tests in ToxCast or in development elsewhere may reflect changes in these key events.

References:
Ameziane-El-Hassani, R., M. Boufraqech, et al. (2010). "Role of H2O2 in RET/PTC1 chromosomal rearrangement produced by ionizing radiation in human thyroid cells." Cancer Res 70(10): 4123-4132.
Ameziane-El-Hassani, R., M. Talbot, et al. (2015). "NADPH oxidase DUOX1 promotes long-term persistence of oxidative stress after an exposure to irradiation." Proceedings of the National Academy of Sciences of the United States of America 112(16): 5051-5056.
Andarawewa, K. L., S. V. Costes, et al. (2011). "Lack of radiation dose or quality dependence of epithelial-to-mesenchymal transition (EMT) mediated by transforming growth factor beta." International journal of radiation oncology, biology, physics 79(5): 1523-1531.
Andarawewa, K. L., A. C. Erickson, et al. (2007). "Ionizing radiation predisposes nonmalignant human mammary epithelial cells to undergo transforming growth factor beta induced epithelial to mesenchymal transition." Cancer Res 67(18): 8662-8670.
Andrieu, N., D. F. Easton, et al. (2006). "Effect of chest X-rays on the risk of breast cancer among BRCA1/2 mutation carriers in the international BRCA1/2 carrier cohort study: a report from the EMBRACE, GENEPSO, GEO-HEBON, and IBCCS Collaborators' Group." Journal of clinical oncology : official journal of the American Society of Clinical Oncology 24(21): 3361-3366.
Azzam, E. I., S. M. De Toledo, et al. (2002). "Oxidative metabolism modulates signal transduction and micronucleus formation in bystander cells from alpha-particle-irradiated normal human fibroblast cultures." Cancer research 62(19): 5436-5442.
Barcellos-Hoff, M. H. (2013). "Does microenvironment contribute to the etiology of estrogen receptor-negative breast cancer?" Clin Cancer Res 19(3): 541-548.
Barcellos-Hoff, M. H., R. Derynck, et al. (1994). "Transforming growth factor-beta activation in irradiated murine mammary gland." J Clin Invest 93(2): 892-899.
Barcellos-Hoff, M. H. and S. A. Ravani (2000). "Irradiated mammary gland stroma promotes the expression of tumorigenic potential by unirradiated epithelial cells." Cancer Res 60(5): 1254-1260.
Begg, C. B., I. Ostrovnaya, et al. (2016). "Clonal relationships between lobular carcinoma in situ and other breast malignancies." Breast cancer research : BCR 18(1): 66.
Bensimon, J., D. Biard, et al. (2016). "Forced extinction of CD24 stem-like breast cancer marker alone promotes radiation resistance through the control of oxidative stress." Mol Carcinog 55(3): 245-254.
Berdelle, N., T. Nikolova, et al. (2011). "Artesunate induces oxidative DNA damage, sustained DNA double-strand breaks, and the ATM/ATR damage response in cancer cells." Molecular cancer therapeutics 10(12): 2224-2233.
Bernstein, J. L., R. W. Haile, et al. (2010). "Radiation exposure, the ATM Gene, and contralateral breast cancer in the women's environmental cancer and radiation epidemiology study." Journal of the National Cancer Institute 102(7): 475-483.
Bernstein, J. L., D. C. Thomas, et al. (2013). "Contralateral breast cancer after radiotherapy among BRCA1 and BRCA2 mutation carriers: a WECARE study report." European journal of cancer 49(14): 2979-2985.
Berruyer, C., F. M. Martin, et al. (2004). "Vanin-1-/- mice exhibit a glutathione-mediated tissue resistance to oxidative stress." Mol Cell Biol 24(16): 7214-7224.
Beuving, L. J. (1968). "Mammary tumor formation within outgrowths of transplanted hyperplastic nodules from carcinogen-treated rats." Journal of the National Cancer Institute 40(6): 1287-1291.
Beuving, L. J., H. A. Bern, et al. (1967). "Occurrence and Transplantation of Carcinogen-Induced Hyperplastic Nodules in Fischer Rats2." JNCI: Journal of the National Cancer Institute 39(3): 431-447.
Beuving, L. J., J. L. J. Faulkin, et al. (1967). "Hyperplastic Lesions in the Mammary Glands of Sprague-Dawley Rats After 7,12-Dimethylbenz[a]anthracene Treatment2." JNCI: Journal of the National Cancer Institute 39(3): 423-429.
Bisht, K. S., C. M. Bradbury, et al. (2003). "Inhibition of cyclooxygenase-2 with NS-398 and the prevention of radiation-induced transformation, micronuclei formation and clonogenic cell death in C3H 10T1/2 cells." Int J Radiat Biol 79(11): 879-888.
Bock, F. J., G. Krumschnabel, et al. (2013). "Loss of PIDD limits NF-kappaB activation and cytokine production but not cell survival or transformation after DNA damage." Cell death and differentiation 20(4): 546-557.
Bouchard, G., G. Bouvette, et al. (2013). "Pre-irradiation of mouse mammary gland stimulates cancer cell migration and development of lung metastases." British journal of cancer 109(7): 1829-1838.
Broeks, A., L. M. Braaf, et al. (2007). "Identification of women with an increased risk of developing radiation-induced breast cancer: a case only study." Breast cancer research : BCR 9(2): R26.
Broerse, J. J., L. A. Hennen, et al. (1987). "Mammary carcinogenesis in different rat strains after irradiation and hormone administration." Int J Radiat Biol Relat Stud Phys Chem Med 51(6): 1091-1100.
Brooks, J. D., S. N. Teraoka, et al. (2012). "Variants in activators and downstream targets of ATM, radiation exposure, and contralateral breast cancer risk in the WECARE study." Human mutation 33(1): 158-164.
Buonanno, M., S. M. de Toledo, et al. (2011). "Long-term consequences of radiation-induced bystander effects depend on radiation quality and dose and correlate with oxidative stress." Radiation research 175(4): 405-415.
Burr, K. L., J. I. Robinson, et al. (2010). "Radiation-induced delayed bystander-type effects mediated by hemopoietic cells." Radiation research 173(6): 760-768.
CGAN (Cancer Genome Atlas Network) (2012). "Comprehensive molecular portraits of human breast tumours." Nature 490(7418): 61-70.
Chai, Y., G. M. Calaf, et al. (2013). "Radiation induced COX-2 expression and mutagenesis at non-targeted lung tissues of gpt delta transgenic mice." British journal of cancer 108(1): 91-98.
Chai, Y., R. K. Lam, et al. (2013). "Radiation-induced non-targeted response in vivo: role of the TGFbeta-TGFBR1-COX-2 signalling pathway." Br J Cancer 108(5): 1106-1112.
Choi, K. M., C. M. Kang, et al. (2007). "Ionizing radiation-induced micronucleus formation is mediated by reactive oxygen species that are produced in a manner dependent on mitochondria, Nox1, and JNK." Oncol Rep 17(5): 1183-1188.
Clifton, K. H., J. Yasukawa-Barnes, et al. (1985). "Irradiation and prolactin effects on rat mammary carcinogenesis: intrasplenic pituitary and estrone capsule implants." Journal of the National Cancer Institute 75(1): 167-175.
Coates, P. J., J. K. Rundle, et al. (2008). "Indirect macrophage responses to ionizing radiation: implications for genotype-dependent bystander signaling." Cancer Res 68(2): 450-456.
Connelly, L., W. Barham, et al. (2011). "Inhibition of NF-kappa B activity in mammary epithelium increases tumor latency and decreases tumor burden." Oncogene 30(12): 1402-1412.
Cronkite, E. P., C. J. Shellabarger, et al. (1960). "Studies on radiation-induced mammary gland neoplasia in the rat. I. The role of the ovary in the neoplastic response of the breast tissue to total- or partial-body x-irradiation." Radiation research 12: 81-93.
Dahm-Daphi, J., C. Sass, et al. (2000). "Comparison of biological effects of DNA damage induced by ionizing radiation and hydrogen peroxide in CHO cells." International journal of radiation biology 76(1): 67-75.
Daino, K., M. Nishimura, et al. (2018). "Epigenetic dysregulation of key developmental genes in radiation-induced rat mammary carcinomas." Int J Cancer 143(2): 343-354.
Das, U., K. Manna, et al. (2014). "Role of ferulic acid in the amelioration of ionizing radiation induced inflammation: a murine model." PLoS One 9(5): e97599.
Datta, K., D. R. Hyduke, et al. (2012). "Exposure to ionizing radiation induced persistent gene expression changes in mouse mammary gland." Radiat Oncol 7: 205.
Dayal, D., S. M. Martin, et al. (2008). "Hydrogen peroxide mediates the radiation-induced mutator phenotype in mammalian cells." Biochem J 413(1): 185-191.
Dayal, D., S. M. Martin, et al. (2009). "Mitochondrial complex II dysfunction can contribute significantly to genomic instability after exposure to ionizing radiation." Radiation research 172(6): 737-745.
de Ostrovich, K. K., I. Lambertz, et al. (2008). "Paracrine overexpression of insulin-like growth factor-1 enhances mammary tumorigenesis in vivo." The American journal of pathology 173(3): 824-834.
Denissova, N. G., C. M. Nasello, et al. (2012). "Resveratrol protects mouse embryonic stem cells from ionizing radiation by accelerating recovery from DNA strand breakage." Carcinogenesis 33(1): 149-155.
Deome, K. B., L. J. Faulkin, Jr., et al. (1959). "Development of mammary tumors from hyperplastic alveolar nodules transplanted into gland-free mammary fat pads of female C3H mice." Cancer Res 19(5): 515-520.
Dickey, J. S., B. J. Baird, et al. (2012). "Susceptibility to bystander DNA damage is influenced by replication and transcriptional activity." Nucleic acids research 40(20): 10274-10286.
Dickey, J. S., B. J. Baird, et al. (2009). "Intercellular communication of cellular stress monitored by gamma-H2AX induction." Carcinogenesis 30(10): 1686-1695.
Douki, T., J. L. Ravanat, et al. (2006). "Minor contribution of direct ionization to DNA base damage inducedby heavy ions." International journal of radiation biology 82(2): 119-127.
Driessens, N., S. Versteyhe, et al. (2009). "Hydrogen peroxide induces DNA single- and double-strand breaks in thyroid cells and is therefore a potential mutagen for this organ." Endocrine-related cancer 16(3): 845-856.
Ehrhart, E. J., P. Segarini, et al. (1997). "Latent transforming growth factor beta1 activation in situ: quantitative and functional evidence after low-dose gamma-irradiation." FASEB journal : official publication of the Federation of American Societies for Experimental Biology 11(12): 991-1002.
Elahi, E., N. Suraweera, et al. (2009). "Five quantitative trait loci control radiation-induced adenoma multiplicity in Mom1R Apc Min/+ mice." PLoS One 4(2): e4388.
Esquivel-Velazquez, M., P. Ostoa-Saloma, et al. (2015). "The role of cytokines in breast cancer development and progression." J Interferon Cytokine Res 35(1): 1-16.
Ewan, K. B., R. L. Henshall-Powell, et al. (2002). "Transforming growth factor-beta1 mediates cellular response to DNA damage in situ." Cancer Res 62(20): 5627-5631.
Faulkin, J. L. J., C. J. Shellabarger, et al. (1967). "Hyperplastic Lesions of Sprague-Dawley Rat Mammary Glands After X Irradiation2." JNCI: Journal of the National Cancer Institute 39(3): 449-459.
Fibach, E. and E. A. Rachmilewitz (2015). "The Effect of Fermented Papaya Preparation on Radioactive Exposure." Radiation research 184(3): 304-313.
Fogarty, C. E. and A. Bergmann (2017). "Killers creating new life: caspases drive apoptosis-induced proliferation in tissue repair and disease." Cell death and differentiation 24(8): 1390-1400.
Francis, S. M., J. Bergsied, et al. (2009). "A functional connection between pRB and transforming growth factor beta in growth inhibition and mammary gland development." Molecular and cellular biology 29(16): 4455-4466.
Francis, S. M., S. Chakrabarti, et al. (2011). "A context-specific role for retinoblastoma protein-dependent negative growth control in suppressing mammary tumorigenesis." PLoS One 6(2): e16434.
Garraway, L. A. and E. S. Lander (2013). "Lessons from the cancer genome." Cell 153(1): 17-37.
Gomes, L. R., L. F. Terra, et al. (2012). "TGF-beta1 modulates the homeostasis between MMPs and MMP inhibitors through p38 MAPK and ERK1/2 in highly invasive breast cancer cells." BMC Cancer 12: 26.
Gradzka, I. and T. Iwanenko (2005). "A non-radioactive, PFGE-based assay for low levels of DNA double-strand breaks in mammalian cells." DNA repair 4(10): 1129-1139.
Greenman, C., P. Stephens, et al. (2007). "Patterns of somatic mutation in human cancer genomes." Nature 446(7132): 153-158.
Gustin, J. P., B. Karakas, et al. (2009). "Knockin of mutant PIK3CA activates multiple oncogenic pathways." Proceedings of the National Academy of Sciences of the United States of America 106(8): 2835-2840.
Haag, J. D., L. C. Hsu, et al. (1996). "Allelic imbalance in mammary carcinomas induced by either 7,12-dimethylbenz[a]anthracene or ionizing radiation in rats carrying genes conferring differential susceptibilities to mammary carcinogenesis." Mol Carcinog 17(3): 134-143.
Haddadi, G. H., A. Rezaeyan, et al. (2017). "Hesperidin as Radioprotector against Radiation-induced Lung Damage in Rat: A Histopathological Study." J Med Phys 42(1): 25-32.
Haegele, A. D., P. Wolfe, et al. (1998). "X-radiation induces 8-hydroxy-2'-deoxyguanosine formation in vivo in rat mammary gland DNA." Carcinogenesis 19(7): 1319-1321.
Han, W., S. Chen, et al. (2010). "Nitric oxide mediated DNA double strand breaks induced in proliferating bystander cells after alpha-particle irradiation." Mutation research 684(1-2): 81-89.
Hanahan, D. and R. A. Weinberg (2011). "Hallmarks of cancer: the next generation." Cell 144(5): 646-674.
Haslam, S. Z. and H. A. Bern (1977). "Histopathogenesis of 7,12-diemthylbenz(a)anthracene-induced rat mammary tumors." Proceedings of the National Academy of Sciences of the United States of America 74(9): 4020-4024.
Hernandez, L., M. Terradas, et al. (2013). "Increased mammogram-induced DNA damage in mammary epithelial cells aged in vitro." PLoS One 8(5): e63052.
Holtzman, S., J. P. Stone, et al. (1979). "Synergism of diethylstilbestrol and radiation in mammary carcinogenesis in female F344 rats." Journal of the National Cancer Institute 63(4): 1071-1074.
Holtzman, S., J. P. Stone, et al. (1981). "Synergism of estrogens and X-rays in mammary carcinogenesis in female ACI rats." Journal of the National Cancer Institute 67(2): 455-459.
Iizuka, D., M. Sasatani, et al. (2017). "Hydrogen Peroxide Enhances TGFbeta-mediated Epithelial-to-Mesenchymal Transition in Human Mammary Epithelial MCF-10A Cells." Anticancer Res 37(3): 987-995.
Iliopoulos, D., H. A. Hirsch, et al. (2009). "An epigenetic switch involving NF-kappaB, Lin28, Let-7 MicroRNA, and IL6 links inflammation to cell transformation." Cell 139(4): 693-706.
Iliopoulos, D., H. A. Hirsch, et al. (2011). "Inducible formation of breast cancer stem cells and their dynamic equilibrium with non-stem cancer cells via IL6 secretion." Proceedings of the National Academy of Sciences of the United States of America 108(4): 1397-1402.
Iliopoulos, D., S. A. Jaeger, et al. (2010). "STAT3 activation of miR-21 and miR-181b-1 via PTEN and CYLD are part of the epigenetic switch linking inflammation to cancer." Mol Cell 39(4): 493-506.
Illa-Bochaca, I., H. Ouyang, et al. (2014). "Densely ionizing radiation acts via the microenvironment to promote aggressive Trp53-null mammary carcinomas." Cancer Res 74(23): 7137-7148.
Imaoka, T., M. Nishimura, et al. (2006). "Persistent cell proliferation of terminal end buds precedes radiation-induced rat mammary carcinogenesis." In Vivo 20(3): 353-358.
Inano, H., K. Suzuki, et al. (1991). "Pregnancy-dependent initiation in tumorigenesis of Wistar rat mammary glands by 60Co-irradiation." Carcinogenesis 12(6): 1085-1090.
Inano, H., K. Suzuki, et al. (1996). "Relationship between induction of mammary tumors and change of testicular functions in male rats following gamma-ray irradiation and/or diethylstilbestrol." Carcinogenesis 17(2): 355-360.
Ismail, I. H., S. Nystrom, et al. (2005). "Activation of ataxia telangiectasia mutated by DNA strand break-inducing agents correlates closely with the number of DNA double strand breaks." J Biol Chem 280(6): 4649-4655.
Jackson, J. H., E. Gajewski, et al. (1989). "Damage to the bases in DNA induced by stimulated human neutrophils." J Clin Invest 84(5): 1644-1649.
Jones, J. A., P. K. Riggs, et al. (2007). "Ionizing radiation-induced bioeffects in space and strategies to reduce cellular injury and carcinogenesis." Aviat Space Environ Med 78(4 Suppl): A67-78.
Kim, E. S., M. S. Kim, et al. (2004). "TGF-beta-induced upregulation of MMP-2 and MMP-9 depends on p38 MAPK, but not ERK signaling in MCF10A human breast epithelial cells." Int J Oncol 25(5): 1375-1382.
Koh, T. J. and L. A. DiPietro (2011). "Inflammation and wound healing: the role of the macrophage." Expert Rev Mol Med 13: e23.
Korkaya, H., A. Paulson, et al. (2009). "Regulation of mammary stem/progenitor cells by PTEN/Akt/beta-catenin signaling." PLoS biology 7(6): e1000121.
Korkola, J. E. and M. C. Archer (1999). "Resistance to mammary tumorigenesis in Copenhagen rats is associated with the loss of preneoplastic lesions." Carcinogenesis 20(2): 221-227.
Kutanzi, K. R., I. Koturbash, et al. (2010). "Imbalance between apoptosis and cell proliferation during early stages of mammary gland carcinogenesis in ACI rats." Mutation research 694(1-2): 1-6.
Landen, N. X., D. Li, et al. (2016). "Transition from inflammation to proliferation: a critical step during wound healing." Cellular and molecular life sciences : CMLS 73(20): 3861-3885.
Lemon, H. M., P. F. Kumar, et al. (1989). "Inhibition of radiogenic mammary carcinoma in rats by estriol or tamoxifen." Cancer 63(9): 1685-1692.
Liakou, E., E. Mavrogonatou, et al. (2016). "Ionizing radiation-mediated premature senescence and paracrine interactions with cancer cells enhance the expression of syndecan 1 in human breast stromal fibroblasts: the role of TGF-beta." Aging (Albany NY) 8(8): 1650-1669.
Little, M. P. (2009). "Heterogeneity of variation of relative risk by age at exposure in the Japanese atomic bomb survivors." Radiation and environmental biophysics 48(3): 253-262.
Lorat, Y., C. U. Brunner, et al. (2015). "Nanoscale analysis of clustered DNA damage after high-LET irradiation by quantitative electron microscopy--the heavy burden to repair." DNA repair 28: 93-106.
Loree, J., I. Koturbash, et al. (2006). "Radiation-induced molecular changes in rat mammary tissue: possible implications for radiation-induced carcinogenesis." International journal of radiation biology 82(11): 805-815.
Lorimore, S. A., J. A. Chrystal, et al. (2008). "Chromosomal instability in unirradiated hemaopoietic cells induced by macrophages exposed in vivo to ionizing radiation." Cancer Res 68(19): 8122-8126.
Lorimore, S. A., D. Mukherjee, et al. (2011). "Long-lived inflammatory signaling in irradiated bone marrow is genome dependent." Cancer Res 71(20): 6485-6491.
Lorimore, S. A., S. Rastogi, et al. (2013). "The influence of p53 functions on radiation-induced inflammatory bystander-type signaling in murine bone marrow." Radiation research 179(4): 406-415.
Lorimore, S. A. and E. G. Wright (2003). "Radiation-induced genomic instability and bystander effects: related inflammatory-type responses to radiation-induced stress and injury? A review." Int J Radiat Biol 79(1): 15-25.
Lumniczky, K. and G. Safrany (2015). "The impact of radiation therapy on the antitumor immunity: local effects and systemic consequences." Cancer Lett 356(1): 114-125.
Luo, M., H. Fan, et al. (2009). "Mammary epithelial-specific ablation of the focal adhesion kinase suppresses mammary tumorigenesis by affecting mammary cancer stem/progenitor cells." Cancer research 69(2): 466-474.
Maffini, M. V., J. M. Calabro, et al. (2005). "Stromal regulation of neoplastic development: age-dependent normalization of neoplastic mammary cells by mammary stroma." Am J Pathol 167(5): 1405-1410.
Maffini, M. V., A. M. Soto, et al. (2004). "The stroma as a crucial target in rat mammary gland carcinogenesis." J Cell Sci 117(Pt 8): 1495-1502.
Manna, K., U. Das, et al. (2015). "Naringin inhibits gamma radiation-induced oxidative DNA damage and inflammation, by modulating p53 and NF-kappaB signaling pathways in murine splenocytes." Free Radic Res 49(4): 422-439.
Martins, C. P., L. Brown-Swigart, et al. (2006). "Modeling the therapeutic efficacy of p53 restoration in tumors." Cell 127(7): 1323-1334.
Marusyk, A., D. P. Tabassum, et al. (2014). "Non-cell-autonomous driving of tumour growth supports sub-clonal heterogeneity." Nature 514(7520): 54-58.
Maxwell, C. A., M. C. Fleisch, et al. (2008). "Targeted and nontargeted effects of ionizing radiation that impact genomic instability." Cancer Res 68(20): 8304-8311.
McDaniel, S. M., K. K. Rumer, et al. (2006). "Remodeling of the mammary microenvironment after lactation promotes breast tumor cell metastasis." Am J Pathol 168(2): 608-620.
Medina, D. and H. J. Thompson (2000). A Comparison of the Salient Features of Mouse, Rat, and Human Mammary Tumorigenesis. Methods in Mammary Gland Biology and Breast Cancer Research. M. M. Ip and B. B. Asch. Boston, MA, Springer US: 31-36.
Millikan, R. C., J. S. Player, et al. (2005). "Polymorphisms in DNA repair genes, medical exposure to ionizing radiation, and breast cancer risk." Cancer epidemiology, biomarkers & prevention : a publication of the American Association for Cancer Research, cosponsored by the American Society of Preventive Oncology 14(10): 2326-2334.
Moore, S. R., S. Marsden, et al. (2005). "Genomic instability in human lymphocytes irradiated with individual charged particles: involvement of tumor necrosis factor alpha in irradiated cells but not bystander cells." Radiation research 163(2): 183-190.
Mukherjee, D., P. J. Coates, et al. (2014). "Responses to ionizing radiation mediated by inflammatory mechanisms." J Pathol 232(3): 289-299.
Mukhopadhyay, R., S. V. Costes, et al. (2010). "Promotion of variant human mammary epithelial cell outgrowth by ionizing radiation: an agent-based model supported by in vitro studies." Breast cancer research : BCR 12(1): R11.
Nakamura, J., E. R. Purvis, et al. (2003). "Micromolar concentrations of hydrogen peroxide induce oxidative DNA lesions more efficiently than millimolar concentrations in mammalian cells." Nucleic acids research 31(6): 1790-1795.
Natarajan, M., C. F. Gibbons, et al. (2007). "Oxidative stress signalling: a potential mediator of tumour necrosis factor alpha-induced genomic instability in primary vascular endothelial cells." Br J Radiol 80 Spec No 1: S13-22.
Nguyen, D. H., E. Fredlund, et al. (2013). "Murine microenvironment metaprofiles associate with human cancer etiology and intrinsic subtypes." Clin Cancer Res 19(6): 1353-1362.
Nguyen, D. H., H. Martinez-Ruiz, et al. (2011). "Consequences of epithelial or stromal TGFbeta1 depletion in the mammary gland." J Mammary Gland Biol Neoplasia 16(2): 147-155.
Nguyen, D. H., H. A. Oketch-Rabah, et al. (2011). "Radiation acts on the microenvironment to affect breast carcinogenesis by distinct mechanisms that decrease cancer latency and affect tumor type." Cancer Cell 19(5): 640-651.
Oya, Y., K. Yamamoto, et al. (1986). "The biological activity of hydrogen peroxide. I. Induction of chromosome-type aberrations susceptible to inhibition by scavengers of hydroxyl radicals in human embryonic fibroblasts." Mutation research 172(3): 245-253.
Ozyurt, H., O. Cevik, et al. (2014). "Quercetin protects radiation-induced DNA damage and apoptosis in kidney and bladder tissues of rats." Free Radic Res 48(10): 1247-1255.
Padula, G., M. V. Ponzinibbio, et al. (2016). "Possible radioprotective effect of folic acid supplementation on low dose ionizing radiation-induced genomic instability in vitro." Indian J Exp Biol 54(8): 537-543.
Park, C. C., R. L. Henshall-Powell, et al. (2003). "Ionizing radiation induces heritable disruption of epithelial cell interactions." Proc Natl Acad Sci U S A 100(19): 10728-10733.
Pazhanisamy, S. K., H. Li, et al. (2011). "NADPH oxidase inhibition attenuates total body irradiation-induced haematopoietic genomic instability." Mutagenesis 26(3): 431-435.
Perez, D. A., J. P. Vago, et al. (2014). "Switching off key signaling survival molecules to switch on the resolution of inflammation." Mediators Inflamm 2014: 829851.
Perrott, K. M., C. D. Wiley, et al. (2017). "Apigenin suppresses the senescence-associated secretory phenotype and paracrine effects on breast cancer cells." Geroscience 39(2): 161-173.
Peterson, N. C., M. D. Servinsky, et al. (2005). "Tamoxifen resistance and Her2/neu expression in an aged, irradiated rat breast carcinoma model." Carcinogenesis 26(9): 1542-1552.
Pijpe, A., N. Andrieu, et al. (2012). "Exposure to diagnostic radiation and risk of breast cancer among carriers of BRCA1/2 mutations: retrospective cohort study (GENE-RAD-RISK)." BMJ 345: e5660.
Podsypanina, K., K. Politi, et al. (2008). "Oncogene cooperation in tumor maintenance and tumor recurrence in mouse mammary tumors induced by Myc and mutant Kras." Proceedings of the National Academy of Sciences of the United States of America 105(13): 5242-5247.
Poirier, M. C. and F. A. Beland (1994). "DNA adduct measurements and tumor incidence during chronic carcinogen exposure in rodents." Environmental health perspectives 102 Suppl 6: 161-165.
Purnell, D. M. (1980). "The relationship of terminal duct hyperplasia to mammary carcinoma in 7,12-dimethylbenz(alpha)anthracene-treated LEW/Mai rats." The American journal of pathology 98(2): 311-324.
Radice, G. L., M. C. Ferreira-Cornwell, et al. (1997). "Precocious mammary gland development in P-cadherin-deficient mice." The Journal of cell biology 139(4): 1025-1032.
Rastogi, S., P. J. Coates, et al. (2012). "Bystander-type effects mediated by long-lived inflammatory signaling in irradiated bone marrow." Radiation research 177(3): 244-250.
Rivera, E. M., S. D. Hill, et al. (1981). "Organ culture passage enhances the oncogenicity of carcinogen-induced hyperplastic mammary nodules." In vitro 17(2): 159-166.
Russo, I. H. and J. Russo (1996). "Mammary gland neoplasia in long-term rodent studies." Environmental health perspectives 104(9): 938-967.
Russo, J., J. Saby, et al. (1977). "Pathogenesis of Mammary Carcinomas Induced in Rats by 7, 12-Dimethylbenz[a]anthracene2." JNCI: Journal of the National Cancer Institute 59(2): 435-445.
Sandhu, J. K. and H. C. Birnboim (1997). "Mutagenicity and cytotoxicity of reactive oxygen and nitrogen species in the MN-11 murine tumor cell line." Mutation research 379(2): 241-252.
Sansone, P., G. Storci, et al. (2007). "IL-6 triggers malignant features in mammospheres from human ductal breast carcinoma and normal mammary gland." J Clin Invest 117(12): 3988-4002.
Sasser, A. K., N. J. Sullivan, et al. (2007). "Interleukin-6 is a potent growth factor for ER-alpha-positive human breast cancer." FASEB journal : official publication of the Federation of American Societies for Experimental Biology 21(13): 3763-3770.
Schonfeld, S. J., P. Bhatti, et al. (2010). "Polymorphisms in oxidative stress and inflammation pathway genes, low-dose ionizing radiation, and the risk of breast cancer among US radiologic technologists." Cancer Causes Control 21(11): 1857-1866.
Schreiber, R. D., L. J. Old, et al. (2011). "Cancer immunoediting: integrating immunity's roles in cancer suppression and promotion." Science 331(6024): 1565-1570.
Seager, A. L., U. K. Shah, et al. (2012). "Pro-oxidant induced DNA damage in human lymphoblastoid cells: homeostatic mechanisms of genotoxic tolerance." Toxicological sciences : an official journal of the Society of Toxicology 128(2): 387-397.
Segaloff, A. and W. S. Maxfield (1971). "The synergism between radiation and estrogen in the production of mammary cancer in the rat." Cancer Res 31(2): 166-168.
Shao, C., M. Folkard, et al. (2008). "Role of TGF-beta1 and nitric oxide in the bystander response of irradiated glioma cells." Oncogene 27(4): 434-440.
Sharma, V., L. B. Collins, et al. (2016). "Oxidative stress at low levels can induce clustered DNA lesions leading to NHEJ mediated mutations." Oncotarget 7(18): 25377-25390.
Shellabarger, C. J., J. P. Stone, et al. (1976). "Synergism between neutron radiation and diethylstilbestrol in the production of mammary adenocarcinomas in the rat." Cancer research 36(3): 1019-1022.
Sinha, D. and T. L. Dao (1974). "A Direct Mechanism of Mammary Carcinogenesis Induced by 7,12-Dimethylbenz[a]anthracene2." JNCI: Journal of the National Cancer Institute 53(3): 841-846.
Sinha, D. and T. L. Dao (1977). "Hyperplastic alveolar nodules of the rat mammary gland: tumor-producing capability in vivo and in vitro." Cancer letters 2(3): 153-160.
Snijders, A. M., F. Marchetti, et al. (2012). "Genetic differences in transcript responses to low-dose ionizing radiation identify tissue functions associated with breast cancer susceptibility." PLoS One 7(10): e45394.
Soler, D., J. Pampalona, et al. (2009). "Radiation sensitivity increases with proliferation-associated telomere dysfunction in nontransformed human epithelial cells." Aging Cell 8(4): 414-425.
Solleveld, H. A., M. J. van Zwieten, et al. (1986). "Effects of X-irradiation, ovariohysterectomy and estradiol-17 beta on incidence, benign/malignant ratio and multiplicity of rat mammary neoplasms--a preliminary report." Leuk Res 10(7): 755-759.
Sourisseau, T., K. J. Harrington, et al. (2011). "Changes in tumor tissue organization in collagen-I sensitize cells to ionizing radiation in an ex vivo model of solid mammary tumor growth and local invasion." Cell Cycle 10(22): 3979-3981.
Sprung, C. N., A. Ivashkevich, et al. (2015). "Oxidative DNA damage caused by inflammation may link to stress-induced non-targeted effects." Cancer Lett 356(1): 72-81.
Stanicka, J., E. G. Russell, et al. (2015). "NADPH oxidase-generated hydrogen peroxide induces DNA damage in mutant FLT3-expressing leukemia cells." The Journal of biological chemistry 290(15): 9348-9361.
Stevens, C. R., N. Bucurenci, et al. (1992). "Application of methionine as a detector molecule for the assessment of oxygen radical generation by human neutrophils and endothelial cells." Free Radic Res Commun 17(2): 143-154.
Stratton, M. R., P. J. Campbell, et al. (2009). "The cancer genome." Nature 458(7239): 719-724.
Studebaker, A. W., G. Storci, et al. (2008). "Fibroblasts isolated from common sites of breast cancer metastasis enhance cancer cell growth rates and invasiveness in an interleukin-6-dependent manner." Cancer Res 68(21): 9087-9095.
Suman, S., M. D. Johnson, et al. (2012). "Exposure to ionizing radiation causes long-term increase in serum estradiol and activation of PI3K-Akt signaling pathway in mouse mammary gland." International journal of radiation oncology, biology, physics 84(2): 500-507.
Tang, J., I. Fernandez-Garcia, et al. (2014). "Irradiation of juvenile, but not adult, mammary gland increases stem cell self-renewal and estrogen receptor negative tumors." Stem Cells 32(3): 649-661.
Tao, L., D. Xiang, et al. (2017). "Induced p53 loss in mouse luminal cells causes clonal expansion and development of mammary tumours." Nat Commun 8: 14431.
Tsai, K. K., E. Y. Chuang, et al. (2005). "Cellular mechanisms for low-dose ionizing radiation-induced perturbation of the breast tissue microenvironment." Cancer Res 65(15): 6734-6744.
Ullrich, R. L. and R. J. Preston (1991). "Radiation induced mammary cancer." Journal of radiation research 32 Suppl 2: 104-109.
Umesako, S., K. Fujisawa, et al. (2005). "Atm heterozygous deficiency enhances development of mammary carcinomas in p53 heterozygous knockout mice." Breast cancer research : BCR 7(1): R164-170.
Unger, K., J. Wienberg, et al. (2010). "Novel gene rearrangements in transformed breast cells identified by high-resolution breakpoint analysis of chromosomal aberrations." Endocrine-related cancer 17(1): 87-98.
Vandin, F., E. Upfal, et al. (2012). "De novo discovery of mutated driver pathways in cancer." Genome research 22(2): 375-385.
Vogelstein, B., N. Papadopoulos, et al. (2013). "Cancer genome landscapes." Science 339(6127): 1546-1558.
Wang, J., F. Su, et al. (2011). "Mechanisms of increased risk of tumorigenesis in Atm and Brca1 double heterozygosity." Radiat Oncol 6: 96.
Wang, T. J., C. C. Wu, et al. (2015). "Induction of Non-Targeted Stress Responses in Mammary Tissues by Heavy Ions." PLoS One 10(8): e0136307.
Wang, Y., J. Waters, et al. (2014). "Clonal evolution in breast cancer revealed by single nucleus genome sequencing." Nature 512(7513): 155-160.
Welsch, C. W., M. Goodrich-Smith, et al. (1981). "Effect of an estrogen antagonist (tamoxifen) on the initiation and progression of gamma-irradiation-induced mammary tumors in female Sprague-Dawley rats." European journal of cancer & clinical oncology 17(12): 1255-1258.
Winyard, P. G., S. P. Faux, et al. (1992). "Bleomycin-induced unscheduled DNA synthesis in non-permeabilized human and rat hepatocytes is not paralleled by 8-oxo-7,8-dihydrodeoxyguanosine formation." Biochem Pharmacol 44(7): 1255-1260.
Yang, H., V. Anzenberg, et al. (2007). "The time dependence of bystander responses induced by iron-ion radiation in normal human skin fibroblasts." Radiation research 168(3): 292-298.
Yang, H., N. Asaad, et al. (2005). "Medium-mediated intercellular communication is involved in bystander responses of X-ray-irradiated normal human fibroblasts." Oncogene 24(12): 2096-2103.
Yang, T.-H., L. M. Craise, et al. (1992). "Chromosomal changes in cultured human epithelial cells transformed by low- and high-LET radiation." Adv Space Res 12(2-3): 127-136.
Yang, T. C., K. A. Georgy, et al. (1997). "Initiation of oncogenic transformation in human mammary epithelial cells by charged particles." Radiat Oncol Investig 5(3): 134-138.
Yang, X. R., J. K. Killian, et al. (2015). "Characterization of genomic alterations in radiation-associated breast cancer among childhood cancer survivors, using comparative genomic hybridization (CGH) arrays." PLoS One 10(3): e0116078.
Yates, L. R., M. Gerstung, et al. (2015). "Subclonal diversification of primary breast cancer revealed by multiregion sequencing." Nat Med 21(7): 751-759.
Yu, Y., R. Okayasu, et al. (2001). "Elevated breast cancer risk in irradiated BALB/c mice associates with unique functional polymorphism of the Prkdc (DNA-dependent protein kinase catalytic subunit) gene." Cancer Res 61(5): 1820-1824.
Zhang, P., A. Lo, et al. (2015). "Identification of genetic loci that control mammary tumor susceptibility through the host microenvironment." Sci Rep 5: 8919.
Zhang, Q., L. Zhu, et al. (2017). "Ionizing radiation promotes CCL27 secretion from keratinocytes through the cross talk between TNF-alpha and ROS." J Biochem Mol Toxicol 31(3).
Zhou, H., V. N. Ivanov, et al. (2005). "Mechanism of radiation-induced bystander effect: role of the cyclooxygenase-2 signaling pathway." Proceedings of the National Academy of Sciences of the United States of America 102(41): 14641-14646.
Zhou, H., V. N. Ivanov, et al. (2008). "Mitochondrial function and nuclear factor-kappaB-mediated signaling in radiation-induced bystander effects." Cancer Res 68(7): 2233-2240.